LSM6 (SGD:S000002786)
Organism: Saccharomyces cerevisiae S288C
Type: Gene Ontology causal activity model

Annotated activities:
- LSM6 acts in maturation of SSU-rRNA [mutant phenotype: PMID 19806183]
- LSM6 acts in mRNA splicing, via spliceosome [mutant phenotype: PMID 10428970]
Other statements:
- LSM6 (contributes to RNA binding) [direct assay: PMID 15075370]
- LSM6 (located in P-body) [direct assay: PMID 18611963]
- LSM6 (located in nucleolus) [direct assay: PMID 15075370]
- LSM6 (part of Lsm1-7-Pat1 complex) [direct assay: PMID 24139796]
- LSM6 (part of U4/U6 x U5 tri-snRNP complex) [direct assay: PMID 10377396]
- LSM6 (part of U6 snRNP) [direct assay: PMID 10369684]
- LSM6 (part of sno(s)RNA-containing ribonucleoprotein complex) [physical interaction: PMID 15075370]